Curated chemical-gene interactions, Comparative Toxicogenomics Database
Organism: organism not stated

The compound results in decreased activity of protein:
- AGT (PMID 12704649)

The compound results in increased expression of:
- CDKN1A (PMID 11509553)

The compound results in increased degradation of protein:
- NFKBIA (PMID 10661865)

The compound results in increased expression of mRNA:
- SOD2 (PMID 7491977)

The compound results in increased expression of protein:
- SOD2 (PMID 7491977)

Interactions in context:
- the compound inhibits the reaction [pyrrolidine dithiocarbamic acid results in increased phosphorylation of ATF2 protein] (PMID 10661865)
- the compound inhibits the reaction [VEGFA protein results in increased phosphorylation of CDH5 protein] (PMID 14573751)
- 2-(2-amino-3-methoxyphenyl)-4H-1-benzopyran-4-one affects the reaction [the compound results in increased expression of CDKN1A] (PMID 11509553)
- the compound inhibits the reaction [Cadmium Chloride results in increased expression of CDKN1A] (PMID 19475715)
- the compound inhibits the reaction [CRP protein results in increased chemical synthesis of Reactive Oxygen Species] (PMID 16931792)
- [CYP2E1 protein co-treated with the compound] affects the metabolism of Isoquinolines (PMID 21395287)
- the compound affects the reaction [[CYP3A4 protein co-treated with NADP] results in increased metabolism of Erlotinib Hydrochloride] (PMID 21395287)
- the compound affects the reaction [[CYP3A4 protein co-treated with NADP] results in increased metabolism of Isoquinolines] (PMID 21395287)
- the compound inhibits the reaction [[cupric chloride co-treated with Buthionine Sulfoximine] results in decreased activity of GLRX protein] (PMID 20566629)
- the compound inhibits the reaction [manganese chloride promotes the reaction [[IL11B protein co-treated with IFNG protein] results in increased expression of IL6 mRNA]] (PMID 12009774)
- the compound inhibits the reaction [pyrrolidine dithiocarbamic acid results in increased phosphorylation of JUN protein] (PMID 10661865)
- the compound inhibits the reaction [[MB protein co-treated with Hydrogen Peroxide] results in increased oxidation of Uric Acid] (PMID 3199797)
- the compound inhibits the reaction [SOD2 protein results in increased expression of MMP1] (PMID 21749277)
- the compound inhibits the reaction [SOD2 protein results in increased expression of MMP9] (PMID 21749277)
- the compound inhibits the reaction [Disulfiram results in decreased activity of NFKB1 protein] (PMID 10661865)
- the compound inhibits the reaction [pyrrolidine dithiocarbamic acid results in decreased activity of NFKB1 protein] (PMID 10661865)
- the compound inhibits the reaction [pyrrolidine dithiocarbamic acid results in decreased degradation of NFKBIA protein] (PMID 10661865)
- the compound inhibits the reaction [pyrrolidine dithiocarbamic acid results in decreased degradation of NFKBIB protein] (PMID 10661865)
- the compound inhibits the reaction [sodium arsenite affects the localization of NR4A2 protein] (PMID 23283970)
- the compound inhibits the reaction [Arsenic Trioxide promotes the reaction [PML protein binds to PML protein]] (PMID 20609355)
- the compound inhibits the reaction [Hydrogen Peroxide promotes the reaction [PML protein binds to PML protein]] (PMID 20609355)
- the compound inhibits the reaction [Glucose results in increased expression of PTGS2 protein] (PMID 15213311)
- the compound inhibits the reaction [Disulfiram results in decreased activity of RELA protein] (PMID 10661865)
- the compound inhibits the reaction [pyrrolidine dithiocarbamic acid results in decreased activity of RELA protein] (PMID 10661865)
- the compound inhibits the reaction [VEGFA protein results in increased activity of SRC protein] (PMID 14573751)
- the compound inhibits the reaction [iberin inhibits the reaction [Pam(3)CSK(4) peptide results in increased activity of TLR2 protein]] (PMID 25294874)
- the compound inhibits the reaction [iberin inhibits the reaction [Lipopolysaccharides results in increased activity of TLR4 protein]] (PMID 25294874)
- the compound results in decreased susceptibility to [benzyloxycarbonylleucyl-leucyl-leucine aldehyde co-treated with TNF protein] (PMID 12161520)
- the compound results in decreased susceptibility to [methyl jasmonate metabolite co-treated with TNFSF10 protein] (PMID 22079975)
- the compound inhibits the reaction [wedelolactone results in decreased activity of TOP2A protein] (PMID 22733624)
- the compound inhibits the reaction [Vehicle Emissions results in increased secretion of VEGFA protein] (PMID 22507881)

Effects on cell and tissue processes:
- the compound inhibits the reaction [Tosylphenylalanyl Chloromethyl Ketone results in increased apoptotic process], in T-Lymphocytes, Cell Line, Transformed (PMID 10381628)
- the compound results in decreased apoptotic process, in Hybridomas (PMID 12846046)
- the compound results in increased apoptotic process, in Neutrophils (PMID 10802225)
- [the compound results in increased apoptotic process] which results in increased abundance of Hydrogen Peroxide, in Neutrophils (PMID 10802225)
- the compound inhibits the reaction [Cadmium Chloride results in increased calcium ion import], in Cerebellum, Neurons, Cells, Cultured (PMID 29100878)
- 2-(2-amino-3-methoxyphenyl)-4H-1-benzopyran-4-one affects the reaction [the compound results in decreased cell cycle], in Hepatic Stellate Cells (PMID 11509553)
- the compound results in decreased cell cycle, in Hepatic Stellate Cells (PMID 11509553)
- the compound inhibits the reaction [8-isoprostaglandin E2 results in increased cell death], in Oligodendroglia, Stem Cells (PMID 15223069)
- the compound inhibits the reaction [TNF protein results in increased cell death], in Human Umbilical Vein Endothelial Cells, Cells, Cultured (PMID 15018304)
- the compound results in increased cell differentiation, in Keratinocytes, Cells, Cultured (PMID 16127296)
- the compound results in increased cell differentiation, in Colon, Cell Line, Tumor (PMID 16127296)
- the compound inhibits the reaction [Chlorambucil results in decreased cell migration], in Endothelial Cells (PMID 24892517)
- the compound inhibits the reaction [Buthionine Sulfoximine results in decreased cell population proliferation], in T-Lymphocytes (PMID 16339532)
- the compound inhibits the reaction [[Buthionine Sulfoximine results in decreased cell population proliferation] which results in decreased abundance of Cysteine], in T-Lymphocytes (PMID 16339532)
- the compound inhibits the reaction [Thiostrepton promotes the reaction [Arsenic Trioxide results in decreased cell population proliferation]], in Cell Line, Tumor (PMID 18297286)
- the compound inhibits the reaction [TNF protein results in decreased cell population proliferation], in Human Umbilical Vein Endothelial Cells, Cells, Cultured (PMID 15018304)
- the compound inhibits the reaction [Tosylphenylalanyl Chloromethyl Ketone results in decreased cell population proliferation], in T-Lymphocytes, Cell Line, Transformed (PMID 10381628)
- the compound results in increased cell population proliferation, in T-Lymphocytes (PMID 16339532)
- the compound results in decreased cellular response to UV, in Cells (PMID 8743957)
- the compound inhibits the reaction [TNF results in increased cellular senescence], in Bile Ducts, Epithelial Cells (PMID 18608517)
- the compound inhibits the reaction [Doxorubicin results in increased positive regulation of cell size], in Myocytes, Cardiac, Cells, Cultured (PMID 11861821)
- the compound inhibits the reaction [Hydrogen Peroxide results in increased positive regulation of cell size], in Myocytes, Cardiac, Cells, Cultured (PMID 11861821)
- the compound inhibits the reaction [TNF protein affects positive regulation of protein kinase activity], in HeLa Cells (PMID 7851416)
- the compound promotes the reaction [TNF protein affects positive regulation of protein kinase activity], in HeLa Cells (PMID 7851416)
- the compound inhibits the reaction [Doxorubicin results in increased regulation of cell size], in Myocytes, Cardiac, Cells, Cultured (PMID 11861821)
- the compound inhibits the reaction [Hydrogen Peroxide results in increased regulation of cell size], in Myocytes, Cardiac, Cells, Cultured (PMID 11861821)
- the compound inhibits the reaction [ciglitazone results in decreased regulation of mitochondrial membrane potential], in Osteoblasts, Mitochondria (PMID 16616945)
- the compound inhibits the reaction [TNF results in increased response to oxidative stress], in Bile Ducts, Epithelial Cells (PMID 18608517)

Compound: Acetylcysteine (MeSH D000111)
